OR51E1: pathway-derived functional interactions
Reactome functional interaction network. Organism: Homo sapiens.

OR51E1 is functionally linked, without direction, to [same complex, shared input] GNAL, GNB1, GNG13.